Coproporphyrinogen III
KEGG compound C03263

Properties
  Formula: C36H44N4O8
  Exact mass: 660.3159
  Mol weight: 660.76

Reactions
  Uroporphyrinogen III <=> Coproporphyrinogen III + 4 CO2 (R03197, EC 4.1.1.37)
  Coproporphyrinogen III + Oxygen <=> Protoporphyrinogen IX + 2 CO2 + 2 H2O (R03220, EC 1.3.3.3)
  Coproporphyrinogen III + 3 Oxygen <=> Coproporphyrin III + 3 Hydrogen peroxide (R04178, EC 1.3.3.15)
  Coproporphyrinogen III + 2 S-Adenosyl-L-methionine <=> Protoporphyrinogen IX + 2 CO2 + 2 L-Methionine + 2 5'-Deoxyadenosine (R06895, EC 1.3.98.3)

Pathways
  Porphyrin metabolism (map00860)
  Metabolic pathways (map01100)
  Biosynthesis of secondary metabolites (map01110)
  Biosynthesis of cofactors (map01240)

Modules
  Heme biosynthesis, plants and bacteria, glutamate => heme (M00121)
  Heme biosynthesis, animals and fungi, glycine => heme (M00868)
  Heme biosynthesis, bacteria, glutamyl-tRNA => coproporphyrin III => heme (M00926)

Cross-references
  CAS: 2624-63-7
  PubChem: 6127
  ChEBI: 15439
  KNApSAcK: C00007284
  PDB-CCD: CP3[PDBj]
  J-GLOBAL: J313.191B
